Relations of Homo sapiens PVALEF in Comparative Toxicogenomics Database, through Pathway Commons

PVALEF is affected by Resveratrol [PMID 23557933]; aflatoxin B1 [PMID 30157460]; benzo[a]pyrene [PMID 30157460]; bisphenol F [PMID 31601247]; fulvestrant [PMID 31601247].